TLR mediated signaling
Toll-Like Receptors in Neurodegeneration. Eitan Okun, et al. Brain Res Rev. ;59(2):278-292. PMC2679904, F1

TLR mediated signaling. (a) The Myd88 mediated pathway is shared by all the TLRs with the exception of TLR3. MyD88 recruits TRAF6 and members of the IRAK family. TRAF6, along with Uev1A and Ubc13 activates the TAK1 complex by a K63 linked ubiquitination. The TAK1 complex then activates the IKK complex that consists of IKKα, IKKβ and IKKγ, that further catalyzes IκB proteins phosphorylation. This in turn facilitates IκB proteins degradation by a proteasome-dependent manner, which allows NFκB translocation to the nucleus. In parallel to activating the IKK complex, TAK1 activates the MAPK pathway which culminates in AP-1 activation. The combination of AP-1 and NFκB controls inflammatory responses mediated by inflammatory cytokines. (b) The MyD88 independent pathway initiates when TRIF associates with TRAF3 which binds to TBK1 and IKKε. This binding culminates in IRF3 phosphorylation that facilitates IRF3 dimerization and translocation into the nucleus and transcription regulation. TRIF can also interact with TRAF6 which along with RIP1 mediates NFκB activation. TRIF can also induce IRF2 translocation to the nucleus and transcription through the PI3K-AKT pathway.

Possible Homo sapiens genes, matched automatically to the figure's text: MYD88, TIRAP, IRAK4, IRAK1, TRAF3, TBK1, TRAF6, TAB2, TAB3, IRF3, IRF2
